Hirschsprung Disease
Organism: Homo sapiens
Source: DisGeNet, disease

Members (11):
- CAVIN2, ECE1, EDN3, EDNRB, GDNF, NRG1, NRTN, RET, SEMA3C, SEMA3D, UTP25